ZEO1 (SGD:S000005469)
GO-CAM causal activity model. Organism: Saccharomyces cerevisiae S288C.

Annotated activities:
- ZEO1 acts causally upstream of or within negative regulation of cell integrity MAPK cascade [genetic interaction, mutant phenotype: PMID 12949174]
- ZEO1 has no recorded molecular function [no data found: GO_REF:0000015]
- ZEO1 acts in fungal-type cell wall organization [mutant phenotype: PMID 12949174]
Other statements:
- ZEO1 (located in mitochondrial outer membrane) [high throughput direct assay: PMID 16407407]
- ZEO1 (located in mitochondrion) [high throughput direct assay: PMID 16823961]
- ZEO1 (located in plasma membrane) [direct assay: PMID 12949174]